SHH: pathway-derived functional interactions
Reactome functional interaction network. Organism: Homo sapiens.

SHH acts on [activation, same complex, same reaction, shared input] PTCH1.
SHH acts on [activation] GLI2, MAP2K1, PRKCD, SMURF1, SMURF2, STIL.
SHH acts on [catalysis, shared input] RPS27A, UBA52, UBB, UBC.
SHH acts on [catalysis] GLI3, SUFU.
SHH is acted on by [activation, catalysis] HHAT.
SHH is acted on by [activation, predicted] DISP1.
SHH is acted on by [catalysis] ADAM17, ADRM1, NOTUM, PSMA1, PSMA2, PSMA3, PSMA4, PSMA5, PSMA6, PSMA7, PSMB1, PSMB2, PSMB3, PSMB4, PSMB5, PSMB6, PSMB7, PSMC1, PSMC2, PSMC3, PSMC4, PSMC5, PSMC6, PSMD1, PSMD11, PSMD12, PSMD13, PSMD14, PSMD2, PSMD3, PSMD6, PSMD7, PSMD8, SEM1.
SHH is acted on by [expression control] EBF1, NFKB1, SPI1, SUZ12.
SHH is functionally linked, without direction, to [activation, catalysis, inhibition, same reaction] SMO.
SHH is functionally linked, without direction, to [same complex, same reaction, shared input] BOC, CDON, GAS1.
SHH is functionally linked, without direction, to [same complex, shared input] DERL2, DISP2, ERLEC1, GPC3, GPC5, HHIP, LRP2, OS9, P4HB, PTCH2, SCUBE2, SEL1L, SYVN1, VCP.
SHH is functionally linked, without direction, to [same reaction] ARRB1, ARRB2, GAS8, IHH, KIF3A.
SHH is functionally linked, without direction, to [shared input] CDK4, LRPAP1.